ethohexadiol
Homo sapiens, Comparative Toxicogenomics Database, MeSH C004917

Interactions in context:
- ethohexadiol affects the reaction [SLC47A1 protein results in increased uptake of 1-Methyl-4-phenylpyridinium] (PMID 22419765)
- ethohexadiol affects the reaction [SLC47A2 protein results in increased uptake of 1-Methyl-4-phenylpyridinium] (PMID 22419765)
